# SLC7A5
Organism: Homo sapiens
Identifier: Q01650
Protein name: Large neutral amino acids transporter small subunit 1

Regulation collected from pathway and interaction resources:
1. MYC (Myc proto-oncogene protein) activates SLC7A5 [SPIKE; PMID 17093053]
2. Signalling regulators without a cited paper, each inhibits SLC7A5: AMBP, HRC, IVNS1ABP, PTPN11, PTPN6 [KEGG]; TNFRSF11B [Wang]
3. Signalling regulators without a cited paper, each activates SLC7A5: CD244, SULT2A1, SYK, ZAP70 [KEGG]
4. AHR (Aryl hydrocarbon receptor) induces transcription of SLC7A5 [Pavlidis2021; PMID 26944194]
5. AR (Androgen receptor) regulates transcription of SLC7A5 [HTRIdb; PMID 20610535]
6. MYC (Myc proto-oncogene protein) regulates transcription of SLC7A5 [HTRIdb; PMID 18414489]
7. SP1 (Transcription factor Sp1) induces transcription of SLC7A5 [ReMap, TRRUST, DoRothEA confidence B; PMID 17023546]
8. hsa-miR-126 targets the mRNA of SLC7A5 [miRTarBase; PMID 21439283, 26054677, 26244545]
9. hsa-miR-184 targets the mRNA of SLC7A5 [miRTarBase; PMID 31803607]
10. hsa-miR-193;hsa-miR-193a targets the mRNA of SLC7A5 [miRTarBase; PMID 23527086]
11. hsa-miR-7-5p targets the mRNA of SLC7A5 [miRTarBase; PMID 19892711]
12. hsa-miR-744-5p targets the mRNA of SLC7A5 [miRTarBase; PMID 37052807]
13. Small molecules without a cited paper, each acts on SLC7A5: 460612, 6918992, 9935639 [CancerDrugsDB]
14. Binding partners, no direction known: SLC3A2 [BioGRID, HINT, HPRD, IntAct, KEGG; PMID 9829974, 30867591, 31160781, 33758168, 35271311, 11311135]

Intercellular roles and location: cell surface, extracellular, intracellular, plasma membrane, plasma membrane transmembrane, receptor, secreted, transmembrane, transporter